# VSTM2B
Organism: Homo sapiens
Protein name: V-set and transmembrane domain-containing protein 2B

Ligands in cell-cell communication lists:
ACP4 (Testicular acid phosphatase): listed by Cellinker (via LIANA), NicheNet v2
HHLA2 (HERV-H LTR-associating protein 2): listed by Cellinker (via LIANA), NicheNet v2
NRXN1 (Neurexin-1): listed by Cellinker (via LIANA), NicheNet v2
NRXN2 (Neurexin-2): listed by Cellinker (via LIANA), NicheNet v2
TREM1 (Triggering receptor expressed on myeloid cells 1): listed by Cellinker (via LIANA)